Organism: Homo sapiens
Source: OmniPath curated transcription factor targets

Targets, with the resources that list them (2):
- MAP1LC3B (microtubule associated protein 1 light chain 3 beta): CollecTRI, DoRothEA, TRRUST; PMID 22482402
- E2F1 (E2F transcription factor 1): CollecTRI, DoRothEA, GOA, TRRUST; PMID 17062573, 23212661

Transcription factor: TFDP3 (transcription factor Dp family member 3)
